Organism: Aedes aegypti (Yellowfever mosquito) (Culex aegypti)

Member: Cytoplasmic tRNA 2-thiolation protein 2, gene AAEL002056, UniProt Q17JB7
  Location: Cytoplasm
  Function: Plays a central role in 2-thiolation of mcm(5)S(2)U at tRNA wobble positions of tRNA(Lys), tRNA(Glu) and tRNA(Gln). May act by forming a heterodimer with NCS6/CTU1 that ligates sulfur from thiocarboxylated URM1 onto the uridine of tRNAs at wobble position.
  Evidence for the pathway: by sequence model
Member: Adenylyltransferase and sulfurtransferase MOCS3, gene AAEL004607, UniProt Q17CA7, EC 2.7.7.80, 2.8.1.11
  [molybdopterin-synthase sulfur-carrier protein]-C-terminal Gly-Gly + ATP + H(+) = [molybdopterin-synthase sulfur-carrier protein]-C-terminal Gly-Gly-AMP + diphosphate [RHEA:43616]
  [molybdopterin-synthase sulfur-carrier protein]-C-terminal Gly-Gly-AMP + S-sulfanyl-L-cysteinyl-[cysteine desulfurase] + AH2 = [molybdopterin-synthase sulfur-carrier protein]-C-terminal-Gly-aminoethanethioate + L-cysteinyl-[cysteine desulfurase] + A + AMP + 2 H(+) [RHEA:48612]
  Cofactors: Zn(2+)
  Location: Cytoplasm, cytosol
  Function: Plays a central role in 2-thiolation of mcm(5)S(2)U at tRNA wobble positions of cytosolic tRNA(Lys), tRNA(Glu) and tRNA(Gln). Also essential during biosynthesis of the molybdenum cofactor. Acts by mediating the C-terminal thiocarboxylation of sulfur carriers URM1 and MOCS2A. Its N-terminus first activates URM1 and MOCS2A as acyl-adenylates (-COAMP), then the persulfide sulfur on the catalytic cysteine is transferred to URM1 and MOCS2A to form thiocarboxylation (-COSH) of their C-terminus. The reaction probably involves hydrogen sulfide that is generated from the persulfide intermediate and that acts as a nucleophile towards URM1 and MOCS2A. Subsequently, a transient disulfide bond is formed. Does not use thiosulfate as sulfur donor; NFS1 probably acting as a sulfur donor for thiocarboxylation reactions.
  Evidence for the pathway: by sequence model
Member: Ubiquitin-related modifier 1 homolog, gene AAEL008680, UniProt Q16Y28
  Location: Cytoplasm
  Function: Acts as a sulfur carrier required for 2-thiolation of mcm(5)S(2)U at tRNA wobble positions of cytosolic tRNA(Lys), tRNA(Glu) and tRNA(Gln). Serves as sulfur donor in tRNA 2-thiolation reaction by being thiocarboxylated (-COSH) at its C-terminus by MOCS3. The sulfur is then transferred to tRNA to form 2-thiolation of mcm(5)S(2)U. Also acts as a ubiquitin-like protein (UBL) that is covalently conjugated via an isopeptide bond to lysine residues of target proteins. The thiocarboxylated form serves as substrate for conjugation and oxidative stress specifically induces the formation of UBL-protein conjugates.
  Evidence for the pathway: by sequence model
Member: Cytoplasmic tRNA 2-thiolation protein 1, gene AAEL011283, UniProt Q16QI1, EC 2.7.7.-
  Location: Cytoplasm
  Function: Plays a central role in 2-thiolation of mcm(5)S(2)U at tRNA wobble positions of tRNA(Lys), tRNA(Glu) and tRNA(Gln). Directly binds tRNAs and probably acts by catalyzing adenylation of tRNAs, an intermediate required for 2-thiolation. It is unclear whether it acts as a sulfurtransferase that transfers sulfur from thiocarboxylated URM1 onto the uridine of tRNAs at wobble position.
  Evidence for the pathway: by sequence model

Pathway: 5-methoxycarbonylmethyl-2-thiouridine-tRNA biosynthesis (trna modification) in Aedes aegypti (Yellowfever mosquito) (Culex aegypti).
